coenzyme-B sulfoethylthiotransferase (EC 2.8.4.1): catalytic mechanism

Methyl coenzyme M Reductase is responsible for the last step in methane production by methanogenic archaea. It utilises the ability of Nickel to adopt oxidation states I, II and III in order to catalyse the conversion of methyl coenzyme M and methyl coenzyme B to give methane and a heterodisulphide compound between the two coenzymes, in a complex redox cycle. The enzyme, like many found in archaea, is able to withstand high temperatures and salt content.
Reference protein: Methyl-coenzyme M reductase I subunit alpha, mcrA (P11558) of Methanothermobacter marburgensis (strain ATCC BAA-927 / DSM 2133 / JCM 14651 / NBRC 100331 / OCM 82 / Marburg) (Methanobacterium thermoautotrophicum); Methyl-coenzyme M reductase I subunit beta, mcrB (P11560) of Methanothermobacter marburgensis (strain ATCC BAA-927 / DSM 2133 / JCM 14651 / NBRC 100331 / OCM 82 / Marburg) (Methanobacterium thermoautotrophicum); Methyl-coenzyme M reductase I subunit gamma, mcrG (P11562) of Methanothermobacter marburgensis (strain ATCC BAA-927 / DSM 2133 / JCM 14651 / NBRC 100331 / OCM 82 / Marburg) (Methanobacterium thermoautotrophicum)
Reaction: methyl-CoM(1-) (CHEBI:58286) + coenzyme B(3-) (CHEBI:58596) => CoM-S-S-CoB(4-) (CHEBI:58411) + methane (CHEBI:16183)

Catalytic residues:
- Gln147 (Gln147 in PDB 1mro chain A, CATH 3.30.70.470): electrostatic stabiliser, metal ligand
- Tyr333 (Tyr333 in PDB 1mro chain D, CATH 1.20.840.10): electrostatic stabiliser, radical stabiliser
- Gly445 (Gly445 in PDB 1mro chain D, CATH 1.20.840.10), ptm: single electron acceptor, single electron donor, single electron relay
- Tyr367 (Tyr367 in PDB 1mro chain E, CATH 1.20.840.10): electrostatic stabiliser, proton acceptor, proton donor, proton relay, radical stabiliser
- Asn481 (Asn481 in PDB 1mro chain D, CATH 1.20.840.10): activator, electrostatic stabiliser, proton acceptor, proton donor, proton relay

Mechanism proposal 1 (rating 2 of 3): This mechanism proposal assumes that the first step is the attack by the Ni(I) on the thioether sulfur of methyl-coenzyme M. This yields a free methyl radical which reacts with the thiol group of coenzyme B to give methane and the coenzyme B thiyl radical [PMID:11942842]. This radical then attacks the CoM sulfur, forming the final product and regenerating the cofactor.
Step 1. Nickel (Ni(I)) of factor 430 attacks the sulfur atom of the methylated coenzyme M, forming a methyl radical and Ni(II).
Step 2. The methyl radical abstracts a proton from the CoB substrate.
Step 3. The CoB radical then initiates a coligation with the CoM radical, forming the final intermediate.
Step 4. The reactive intermediate transfers the excess electron back to the Ni(II) centre, regenerating the active site.
Chemical components: colligation, native state of cofactor regenerated, overall product formed, electron transfer, homolysis, cofactor used, hydrogen transfer, coordination to a metal ion, overall reactant used, intermediate formation, native state of enzyme regenerated, bimolecular homolytic addition
References: A Mechanism from Quantum Chemical Studies for Methane Formation in Methanogenesis (PMID:11942842); Methyl-coenzyme M reductase from methanogenic archaea: isotope effects on the formation and anaerobic oxidation of methane. (PMID:24004388); The reaction mechanism of methyl-coenzyme M reductase: how an enzyme enforces strict binding order. (PMID:25691570); The radical mechanism of biological methane synthesis by methyl-coenzyme M reductase. (PMID:27199421); The Biological Methane-Forming Reaction: Mechanism Confirmed Through Spectroscopic Characterization of a Key Intermediate. (PMID:27571920); Binding of coenzyme B induces a major conformational change in the active site of methyl-coenzyme M reductase. (PMID:20014831); Nickel oxidation states of F(430) cofactor in methyl-coenzyme M reductase. (PMID:15053571)

Mechanism proposal 2 (rating 2 of 3): The reaction proceeds in a cycle. Starting with the activation of coenzyme B by Asn481D, a thiolpeptide bond between Gly445D and Tyr466D accepts a single electron from the sulphur atom of coenzyme B to form a thioketyl radical that reduces Ni(III) bound to a methyl group to Ni (II). Protonation by Tyrosine367E then occurs resulting in methane release. Meanwhile the coenzyme B radical reacts with methyl coenzyme M forming a methylcoM-coB disulphide radical. This in turn loses its methyl group to Ni (I), the oxidation state of the enzyme when no substrate is bound, forming methyl bound Ni (II) and generating a disulphide anion radical which reduces the Ni (II) previously generated to Ni (I) so that it can accept the methyl group and continue the cycle.
Step 1. Nickel (Ni(I)) of factor 430 attacks the methyl group of the methylated coenzyme M, which is reprotonated from Tyr367E. Nickel assumed the Ni(III) oxidation state.
Step 2. Tyr367E is inferred to deprotonate coenzyme M, causing it to donate a single electron to the Ni(III) ion of factor 430.
Step 3. The methyl group deprotonates Tyr367E whilst disassociating from Ni(II) in factor 430. Asn481D deprotonates coenzyme B and, in turn, is deprotonated by Tyr367E.
Step 4. The thiolate of coenzyme B attacks the thiyl radical of coenzyme M in a coordination reaction.
Step 5. The thiyl radical of coenzyme M donates a second electron to the nickel of factor 430, regenerating the Ni(I) oxidation state.
Chemical components: coordination, radical termination, intermediate terminated, electron transfer, radical formation, cofactor used, heterolysis, decoordination from a metal ion, intermediate formation, proton transfer, native state of cofactor regenerated, overall product formed, bimolecular nucleophilic substitution, radical propagation, coordination to a metal ion, proton relay, redox reaction, overall reactant used, native state of enzyme regenerated
References: On the mechanism of biological methane formation: structural evidence for conformational changes in methyl-coenzyme M reductase upon substrate binding (PMID:11491299); Comparison of three methyl-coenzyme M reductases from phylogenetically distant organisms: unusual amino acid modification, conservation and adaptation (PMID:11023796); On the mechanism of methyl-coenzyme M reductase (PMID:16234924); A Mechanism from Quantum Chemical Studies for Methane Formation in Methanogenesis (PMID:11942842); Probing the reactivity of Ni in the active site of methyl-coenzyme M reductase with substrate analogues (PMID:15365904); The reaction mechanism of methyl-coenzyme M reductase: how an enzyme enforces strict binding order. (PMID:25691570); Structural analysis of a Ni-methyl species in methyl-coenzyme M reductase from Methanothermobacter marburgensis. (PMID:21438550); The Biological Methane-Forming Reaction: Mechanism Confirmed Through Spectroscopic Characterization of a Key Intermediate. (PMID:27571920); Detection of organometallic and radical intermediates in the catalytic mechanism of methyl-coenzyme M reductase using the natural substrate methyl-coenzyme M and a coenzyme B substrate analogue. (PMID:21090696); Structural insight into methyl-coenzyme M reductase chemistry using coenzyme B analogues . (PMID:20707311); Is there a Ni-methyl intermediate in the mechanism of methyl-coenzyme M reductase? (PMID:19569621); A nickel hydride complex in the active site of methyl-coenzyme m reductase: implications for the catalytic cycle. (PMID:18652465); A new mechanism for methane production from methyl-coenzyme M reductase as derived from density functional calculations. (PMID:18247503)
